Subunit: KLB
Organism: Homo sapiens

Complexes listed under this subunit:
- KLB x2 [PDB; PDB:5wi9]
- KLB, FGF21 [PDB; PDB:5vaq]